Organism: Pseudomonas aeruginosa PAO1
Location: Outer Membrane Vesicle
General function: FtsZ-dependent cytokinesis, cell morphogenesis

Protein: rod shape-determining protein MreB (mreB, PA4481); also called rodY; envB